References for The Intracellular Chloride Channel (ICC) Family (TC 1.A.36)
============================================================

Al Khamici, H., L.J. Brown, K.R. Hossain, A.L. Hudson, A.A. Sinclair-Burton, J.P. Ng, E.L. Daniel, J.E. Hare, B.A. Cornell, P.M. Curmi, M.W. Davey, and S.M. Valenzuela. (2015). Members of the chloride intracellular ion channel protein family demonstrate glutaredoxin-like enzymatic activity. PLoS One 10: e115699.
Basham, S.E. and L.S. Rose. (1999). Mutations in ooc-5 and ooc-3 disrupt oocyte formation and the reestablishment of asymmetric PAR protein localization in two-cell Caenorhabditis elegans embryos. Dev Biol 215: 253-263.
Giannotta, M., G. Fragassi, A. Tamburro, C. Vanessa, A. Luini, and M. Sallese. (2015). Prohibitin: A Novel Molecular Player in KDEL Receptor Signalling. Biomed Res Int 2015: 319454.
Jia, Y., T.J. Jucius, S.A. Cook, and S.L. Ackerman. (2015). Loss of Clcc1 Results in ER Stress, Misfolded Protein Accumulation, and Neurodegeneration. J. Neurosci. 35: 3001-3009.
Leanza, L., L. Biasutto, A. Managò, E. Gulbins, M. Zoratti, and I. Szabò. (2013). Intracellular ion channels and cancer. Front Physiol 4: 227.
Nagasawa, M., M. Kanzaki, Y. Iino, Y. Morishita, and I. Kojima. (2001). Identification of a novel chloride channel expressed in the endoplasmic reticulum, Golgi apparatus, and nucleus. J. Biol. Chem. 276: 20413-20418.
Pichler, S., P. Gönczy, H. Schnabel, A. Pozniakowski, A. Ashford, R. Schnabel, and A.A. Hyman. (2000). OOC-3, a novel putative transmembrane protein required for establishment of cortical domains and spindle orientation in the P(1) blastomere of C. elegans embryos. Development 127: 2063-2073.